Pathway figure: Pathway of isoleucine catabolism and the probable urine organic acid elevations in each enzyme deficiency
Paper: A Novel Mutation in ACAT1 Causing Beta-Ketothiolase Deficiency in a 4-Year-Old Sri Lankan Boy with Metabolic Ketoacidosis. Thivanka Vishwani Manawadu, et al. Indian J Clin Biochem. 2020 Apr;35(2):251-254. PMC7093605, Fig. 2
Possible Homo sapiens genes, matched automatically to the figure's text: ACY1

Caption: The pathway of isoleucine catabolism and the probable urine organic acid elevations in each enzyme deficiency. The location of the metabolic defect in T2 deficiency is indicated by the dashed bar
